EC 3.6.4.10: non-chaperonin molecular chaperone ATPase (BRENDA) (part 1 of 6)
BRENDA pathways: oxidative phosphorylation
KEGG pathways: Biosynthesis of secondary metabolites; Purine metabolism
MetaCyc pathways: ATP biosynthesis

Lissin, N.M.; Venyaminov, S.Y.; Girshovich, A.S. (Mg-ATP)-dependent self-assembly of molecular chaperone GroEL (1990), Nature, 348, 339-342.
Organisms: Escherichia coli
Reaction and mechanism: ATP + H2O = ADP + phosphate (highly diverse group of enzymes that perform many functions that are similar to those of chaperonins. They comprise a number of heat-shock-cognate proteins. They are also active in clathrin uncoating and in the oligomerization of actin)
Natural substrates and products: ATP + H2O -> ADP + phosphate
Activators (+): GroES (required for the functioning of the Escherichia coli heat shock protein, also stimulates the reassembly)
Subunits: oligomer
Molecular weight: 57260 Da
Names used: heat shock protein GroEl; molecular chaperone GroEl

Sadis, S.; Hightower, L.E. Unfolded proteins stimulate molecular chaperone Hsc70 ATPase by accelerating ADP/ATP exchange (1992), Biochemistry, 31, 9406-9412.
Organisms: Bos taurus, Escherichia coli, Saccharomyces cerevisiae
Protein: bovine [Bos taurus]
Reaction and mechanism: ATP + H2O = ADP + phosphate (highly diverse group of enzymes that perform many functions that are similar to those of chaperonins. They comprise a number of heat-shock-cognate proteins. They are also active in clathrin uncoating and in the oligomerization of actin) [Escherichia coli, Saccharomyces cerevisiae, Bos taurus]
Natural substrates and products: ATP + H2O -> ADP + phosphate [Escherichia coli, Saccharomyces cerevisiae, Bos taurus]
Activators (+): apo c (cytosolic precursor of cytochrome c) [Bos taurus]
KM: 0.0137 mM for ATP (in absence of apo c) [Bos taurus]; 0.0144 mM for ATP (in presence of apo c) [Bos taurus]
kcat: 0.0025 s-1 for ATP (intrinsic rate) [Bos taurus]; 0.00633 s-1 for ATP (apo c stimulated rate) [Bos taurus]
Specific activity: 0.0000026 µmol/min/mg [Bos taurus]
Localisation: cytosol [Saccharomyces cerevisiae]; cytosol (Hsp70) [Bos taurus]; endoplasmic reticulum [Saccharomyces cerevisiae]; endoplasmic reticulum (Grp78) [Bos taurus]; mitochondrial matrix (Hsp70) [Bos taurus]; nucleus (hsc70) [Bos taurus]
Source tissue: brain [Bos taurus]
Molecular weight: 70000 Da [Escherichia coli]; 70000 Da (gel filtration) [Bos taurus]
Names used: BiP [Bos taurus]; DnaK [Escherichia coli]; eukaryotic Hsc70 ATPase [Saccharomyces cerevisiae, Bos taurus]; Grp78 [Bos taurus]; heat shock cognate protein [Escherichia coli, Bos taurus]; Hsc70 [Saccharomyces cerevisiae, Bos taurus]; molecular chaperone GroEl [Escherichia coli]

Blond-Elguindi, S.; Fourie, A.M.; Sambrook, J.F.; Gething, M.J.H. Peptide-dependent stimulation of the ATPase activity of the molecular chaperone BiP is the result of conversion of oligomers to active monomers (1993), J. Biol. Chem., 268, 12730-12735.
Organisms: Bos taurus, Cricetulus griseus, Mus musculus
Protein: chinese hamster [Cricetulus griseus]; mouse [Mus musculus]
Reaction and mechanism: ATP + H2O = ADP + phosphate (highly diverse group of enzymes that perform many functions that are similar to those of chaperonins. They comprise a number of heat-shock-cognate proteins. They are also active in clathrin uncoating and in the oligomerization of actin) [Cricetulus griseus, Mus musculus, Bos taurus]
Natural substrates and products: ATP + H2O -> ADP + phosphate [Cricetulus griseus, Mus musculus, Bos taurus]
KM: 0.0004 mM for ATP [Mus musculus]; 0.67 mM for ATP [Bos taurus]
Localisation: cytosol (hsc70) [Bos taurus]; endoplasmic reticulum (Hsp70) [Bos taurus]
Source tissue: liver [Bos taurus]
Subunits: dimer (1 * 44000 + 1 * 30000) [Bos taurus]
Molecular weight: 30000 Da (1 * 44000 + 1 * 30000) [Bos taurus]; 44000 Da (1 * 44000 + 1 * 30000) [Bos taurus]; 70000 Da [Bos taurus]; 78000 Da (grp78/BiP) [Bos taurus]
Cloning: pT7-mBiP containing the cDNA sequence encoding mature mouse BiP cloned and expressed in Escherichia coli BL21 [Mus musculus]
Purification: recombinant murine BiP, expressed in Escherichia coli [Mus musculus]
Names used: BiP [Cricetulus griseus, Bos taurus]; Grp78 [Cricetulus griseus, Bos taurus]; Hsp70 [Bos taurus]; molecular chaperone BiP [Bos taurus]

Wawrzynow, A.; Wojtkowiak, D.; Marszalek, J.; Banecki, B.; Jonsen, M.; Graves, B.; Georgopoulos, C.; Zylicz, M. The ClpX heat-shock protein of Escherichia coli, the ATP-dependent substrate specificity component of the ClpP-ClpX protease, is a novel molecular chaperone (1995), EMBO J., 14, 1867-1877.
Organisms: Bacillus subtilis, Escherichia coli, Saccharomyces cerevisiae
Reaction and mechanism: ATP + H2O = ADP + phosphate (highly diverse group of enzymes that perform many functions that are similar to those of chaperonins. They comprise a number of heat-shock-cognate proteins. They are also active in clathrin uncoating and in the oligomerization of actin) [Bacillus subtilis, Escherichia coli, Saccharomyces cerevisiae]
Natural substrates and products: ATP + H2O -> ADP + phosphate [Bacillus subtilis, Escherichia coli, Saccharomyces cerevisiae]
Activators (+): lambdaO [Escherichia coli]
KM: 0.5 mM for ATP (ClpX) [Escherichia coli]
Cloning: gene coding for ClpX sequenced [Escherichia coli]
Purification: ClpX [Escherichia coli]; DnaK [Escherichia coli]
Names used: bona fide chaperone [Escherichia coli]; ClpX heat-shock protein [Escherichia coli]; DnaK [Escherichia coli]; DnaK chaperone [Escherichia coli]; heat shock protein GroEl [Escherichia coli]; Hsp100 [Saccharomyces cerevisiae]; MecB protein []

O'Brien, M.C.; McKay, D.B. How potassium affects the activity of the molecular chaperone Hsc70 I. Potassium is required for optimal ATPase activity (1995), J. Biol. Chem., 270, 2247-2250.
Organisms: Bos taurus, Escherichia coli
Reaction and mechanism: ATP + H2O = ADP + phosphate (highly diverse group of enzymes that perform many functions that are similar to those of chaperonins. They comprise a number of heat-shock-cognate proteins. They are also active in clathrin uncoating and in the oligomerization of actin) [Escherichia coli, Bos taurus]
Natural substrates and products: ATP + H2O -> ADP + phosphate [Escherichia coli, Bos taurus]
Metals and ions: K+ (Hsc70) [Escherichia coli]; Rb+ (activates to half the turnover rate observed with K+) [Escherichia coli]
KM: 0.0005 mM for ATP (in presence of KCl) [Bos taurus]; 0.025 mM for ATP [Bos taurus]
Molecular weight: 44000 Da (ATPase domain of Hsc70) [Bos taurus]; 70000 Da [Escherichia coli, Bos taurus]
Names used: heat shock cognate protein [Escherichia coli, Bos taurus]; Hsc70 [Bos taurus]

Wilbanks, S.M.; McKay, D.B. How potassium affects the activity of the molecular chaperone Hsc70 II. Potassium binds specifically in the ATPase active site (1995), J. Biol. Chem., 270, 2251-2257.
Organisms: Bos taurus
Reaction and mechanism: ATP + H2O = ADP + phosphate (highly diverse group of enzymes that perform many functions that are similar to those of chaperonins. They comprise a number of heat-shock-cognate proteins. They are also active in clathrin uncoating and in the oligomerization of actin)
Natural substrates and products: ATP + H2O -> ADP + phosphate
Molecular weight: 44000 Da (ATPase domain of Hsc70); 70000 Da
Crystal structure: 44-kDa wild-type Hsc70 ATPase fragment
Names used: eukaryotic Hsc70 ATPase

Jordan, R.; McMackens, R. Modulation of the ATPase activity of the molecular chaperone DnaK by peptides and the DnaJ and GrpE heat shock proteins (1995), J. Biol. Chem., 270, 4563-4569.
Organisms: Escherichia coli
Reaction and mechanism: ATP + H2O = ADP + phosphate (highly diverse group of enzymes that perform many functions that are similar to those of chaperonins. They comprise a number of heat-shock-cognate proteins. They are also active in clathrin uncoating and in the oligomerization of actin)
Natural substrates and products: ATP + H2O -> ADP + phosphate
Activators (+): GrpE (heat shock protein, cochaperonin, increases effectiveness of DnaK 40fold)
kcat: 0.000333-0.000667 s-1 for ATP
Purification: DnaK
Names used: DnaK; DnaK ATPase

Ha, J.H.; McKay, D.B. Kinetics of nucleotide-induced changes in the tryptophan fluorescence of the molecular chaperone Hsc70 and its subfragments suggest the ATP-induced conformational change follows initial ATP binding (1995), Biochemistry, 34, 11635-11644.
Organisms: Bos taurus, Escherichia coli
Reaction and mechanism: ATP + H2O = ADP + phosphate (highly diverse group of enzymes that perform many functions that are similar to those of chaperonins. They comprise a number of heat-shock-cognate proteins. They are also active in clathrin uncoating and in the oligomerization of actin) [Escherichia coli, Bos taurus]
Natural substrates and products: ATP + H2O -> ADP + phosphate [Escherichia coli, Bos taurus]
Subunits: dimer [Escherichia coli]; dimer (1 * 60000 + 1 * 44000, 60kDa subfragment with ATPase and peptide binding activities and 44 kDa subfragment with only ATPase activity) [Bos taurus]
Molecular weight: 44000 Da (1 * 60000 + 1 * 44000, 60kDa subfragment with ATPase and peptide binding activities and 44 kDa subfragment with only ATPase activity) [Bos taurus]; 60000 Da (1 * 60000 + 1 * 44000, 60kDa subfragment with ATPase and peptide binding activities and 44 kDa subfragment with only ATPase activity) [Bos taurus]; 70000 Da [Escherichia coli, Bos taurus]
Temperature range: 4-37 °C [Bos taurus]
Cloning: recombinant wild-type Hsc70, cloned and expressed in Escherichia coli [Bos taurus]
Purification: recombinant wild-type Hsc7, expressed in Escherichia coli [Bos taurus]
Names used: DnaK [Escherichia coli]; heat shock cognate protein [Escherichia coli, Bos taurus]; Hsc70 [Bos taurus]

Miernyk, J.A.; Hayman, G.T. ATPase activity and molecular chaperone function of the stress70 proteins (1996), Plant Physiol., 110, 419-424.
Organisms: Escherichia coli, Homo sapiens, Solanum lycopersicum, Zea mays
Protein: human [Homo sapiens]; tomato [Solanum lycopersicum]; maize [Zea mays]
Reaction and mechanism: ATP + H2O = ADP + phosphate (highly diverse group of enzymes that perform many functions that are similar to those of chaperonins. They comprise a number of heat-shock-cognate proteins. They are also active in clathrin uncoating and in the oligomerization of actin) [Escherichia coli, Homo sapiens, Zea mays, Solanum lycopersicum]
Natural substrates and products: ATP + H2O -> ADP + phosphate [Escherichia coli, Homo sapiens, Zea mays, Solanum lycopersicum]
Localisation: cytoplasm [Solanum lycopersicum]; endoplasmic reticulum (stress70) [Zea mays]
Subunits: dimer [Escherichia coli, Homo sapiens, Zea mays, Solanum lycopersicum]; monomer [Zea mays, Solanum lycopersicum]; oligomer [Escherichia coli, Zea mays, Solanum lycopersicum]
Molecular weight: 44000 Da [Homo sapiens]; 44000 Da (stable N-terminal ATPase fragment from native stress70, prepared by partial proteolysis) [Zea mays, Solanum lycopersicum]; 70000 Da [Escherichia coli, Homo sapiens, Zea mays, Solanum lycopersicum]
Crystal structure: 44-kDa wild-type stress70c ATPase fragment [Solanum lycopersicum]; 44-kDa wild-type stress70er ATPase fragment [Zea mays]
Cloning: p9/25PCR1 consists of a 2.4-kb cDNA encoding maize pre-stress70er cloned and expressed in Escherichia coli [Zea mays]; pLeHsc70-2 consists of a 2.1-kb cDNA encoding tomato stress70c cloned into pUC19 [Solanum lycopersicum]
Purification: both wild-type and recombinant proteins [Zea mays, Solanum lycopersicum]; DnaK [Escherichia coli]
Names used: DnaK [Escherichia coli]; human stress70c [Homo sapiens]; maize stress70er [Zea mays]; stress70 protein [Zea mays, Solanum lycopersicum]; tomato stress70c [Solanum lycopersicum]

Sriram, M.; Osipiuk, J.; Freeman, B.C.; Morimoto, R.I.; Joachimiak, A. Human Hsp70 molecular chaperone binds two calcium ions within the ATPase domain (1997), Structure, 5, 403-414.
Organisms: Bos taurus, Escherichia coli, Homo sapiens
Protein: human [Homo sapiens]
Reaction and mechanism: ATP + H2O = ADP + phosphate (highly diverse group of enzymes that perform many functions that are similar to those of chaperonins. They comprise a number of heat-shock-cognate proteins. They are also active in clathrin uncoating and in the oligomerization of actin) [Escherichia coli, Homo sapiens, Bos taurus]
Natural substrates and products: ATP + H2O -> ADP + phosphate [Escherichia coli, Homo sapiens, Bos taurus]
Subunits: dimer [Escherichia coli, Homo sapiens, Bos taurus]
Molecular weight: 44000 Da [Bos taurus]; 44000 Da (N-terminal domain) [Homo sapiens]; 70000 Da [Escherichia coli, Homo sapiens, Bos taurus]
Crystal structure: 41.9-kDa human Hsp70 ATPase domain [Homo sapiens]; 44-kDa wild-type Hsc70 ATPase fragment [Bos taurus]; DnaK [Escherichia coli]
Names used: bATPase [Bos taurus]; BiP [Bos taurus]; Grp78 [Bos taurus]; hATPase [Homo sapiens]; Hsc70 [Bos taurus]; human Hsp70 molecular chaperone [Homo sapiens]

Russell, R.; Jordan, R.; McMacken, R. Kinetic characterization of the ATPase cycle of the DnaK molecular chaperone (1998), Biochemistry, 37, 596-607.
Organisms: Bos taurus, Escherichia coli
Reaction and mechanism: ATP + H2O = ADP + phosphate (highly diverse group of enzymes that perform many functions that are similar to those of chaperonins. They comprise a number of heat-shock-cognate proteins. They are also active in clathrin uncoating and in the oligomerization of actin) [Escherichia coli, Bos taurus]
Natural substrates and products: ATP + H2O -> ADP + phosphate [Escherichia coli, Bos taurus]
Activators (+): GrpE (heat shock protein, cochaperonin, increases effectiveness of DnaK 40fold) [Escherichia coli]
KM: 0.000019 mM for ATP (DnaK) [Escherichia coli]
kcat: 0.000333 s-1 for ATP [Escherichia coli]
Cloning: strains carrying plasmid pRLM163 designed for overexpression of a cloned dnaK gene [Escherichia coli]
Purification: DnaK [Escherichia coli]
Names used: DnaK [Escherichia coli]; Hsc70 [Bos taurus]

Slepenkov, S.; Witt, S.N. Kinetics of the reactions of the Escherichia coli molecular chaperone DnaK with ATP: Evidence that a three-step reaction precedes ATP hydrolysis (1998), Biochemistry, 37, 1015-1024.
Organisms: Escherichia coli, Solanum lycopersicum, Zea mays
Protein: tomato [Solanum lycopersicum]; maize [Zea mays]
Reaction and mechanism: ATP + H2O = ADP + phosphate (highly diverse group of enzymes that perform many functions that are similar to those of chaperonins. They comprise a number of heat-shock-cognate proteins. They are also active in clathrin uncoating and in the oligomerization of actin) [Escherichia coli, Zea mays, Solanum lycopersicum]
Natural substrates and products: ATP + H2O -> ADP + phosphate [Escherichia coli, Zea mays, Solanum lycopersicum]
Subunits: dimer (1 * 44000 + 1 * 23000, 44-kDa ATP binding domain and 23-kDA COOH-terminal domain) [Escherichia coli]
Molecular weight: 23000 Da (1 * 44000 + 1 * 23000, 44-kDa ATP binding domain and 23-kDA COOH-terminal domain) [Escherichia coli]; 44000 Da (1 * 44000 + 1 * 23000, 44-kDa ATP binding domain and 23-kDA COOH-terminal domain) [Escherichia coli]; 70000 Da [Zea mays, Solanum lycopersicum]; 70000 Da (DnaK) [Escherichia coli]
Temperature range: 15-37 °C [Escherichia coli]
Names used: BiP [Solanum lycopersicum]; DnaK [Escherichia coli]

Li, X.; Su, R.T.C.; Hsu, H.; Sze, H. The molecular chaperone calnexin associates with the vacuolar H+-ATPase from oat seedlings (1998), Plant Cell, 10, 119-130.
Organisms: Arabidopsis thaliana, Saccharomyces cerevisiae, Avena sativa
Protein: oat, var Ogle [Avena sativa]
Reaction and mechanism: ATP + H2O = ADP + phosphate (highly diverse group of enzymes that perform many functions that are similar to those of chaperonins. They comprise a number of heat-shock-cognate proteins. They are also active in clathrin uncoating and in the oligomerization of actin) [Saccharomyces cerevisiae, Arabidopsis thaliana, Avena sativa]
Natural substrates and products: ATP + H2O -> ADP + phosphate [Saccharomyces cerevisiae, Arabidopsis thaliana, Avena sativa]
Localisation: cytosol [Saccharomyces cerevisiae, Avena sativa]; endoplasmic reticulum [Saccharomyces cerevisiae, Avena sativa]
Source tissue: root [Avena sativa]; seedling [Avena sativa]; shoot [Avena sativa]
Subunits: heptamer (1 * 70000 + 1 * 60000 + 1 * 44000 + 1 * 42000 + 1 * 36000 + 1 * 16000 + 1 * 13000, SDS-PAGE) [Avena sativa]
Molecular weight: 13000 Da (1 * 70000 + 1 * 60000 + 1 * 44000 + 1 * 42000 + 1 * 36000 + 1 * 16000 + 1 * 13000, SDS-PAGE) [Avena sativa]; 16000 Da (1 * 70000 + 1 * 60000 + 1 * 44000 + 1 * 42000 + 1 * 36000 + 1 * 16000 + 1 * 13000, SDS-PAGE) [Avena sativa]; 36000 Da (1 * 70000 + 1 * 60000 + 1 * 44000 + 1 * 42000 + 1 * 36000 + 1 * 16000 + 1 * 13000, SDS-PAGE) [Avena sativa]; 42000 Da (1 * 70000 + 1 * 60000 + 1 * 44000 + 1 * 42000 + 1 * 36000 + 1 * 16000 + 1 * 13000, SDS-PAGE) [Avena sativa]; 44000 Da (1 * 70000 + 1 * 60000 + 1 * 44000 + 1 * 42000 + 1 * 36000 + 1 * 16000 + 1 * 13000, SDS-PAGE) [Avena sativa]; 60000 Da (1 * 70000 + 1 * 60000 + 1 * 44000 + 1 * 42000 + 1 * 36000 + 1 * 16000 + 1 * 13000, SDS-PAGE) [Avena sativa]; 64000 Da (gel filtration, calnexin, subunit of the multimeric enzyme) [Avena sativa]; 70000 Da (1 * 70000 + 1 * 60000 + 1 * 44000 + 1 * 42000 + 1 * 36000 + 1 * 16000 + 1 * 13000, SDS-PAGE) [Avena sativa]
Names used: vacuolar H+-ATPase [Avena sativa]; vacuolar membrane ATPase [Saccharomyces cerevisiae]

Muchowski, P.J.; Clark, J.I. ATP-enhanced molecular chaperone functions of the small heat shock protein human alphaB crystallin (1998), Proc. Natl. Acad. Sci. USA, 95, 1004-1009.
Organisms: Homo sapiens, Mus musculus
Protein: human [Homo sapiens]; mouse [Mus musculus]
Reaction and mechanism: ATP + H2O = ADP + phosphate (highly diverse group of enzymes that perform many functions that are similar to those of chaperonins. They comprise a number of heat-shock-cognate proteins. They are also active in clathrin uncoating and in the oligomerization of actin) [Mus musculus, Homo sapiens]
Natural substrates and products: ATP + H2O -> ADP + phosphate [Mus musculus, Homo sapiens]
Source tissue: skeletal muscle [Homo sapiens]
Crystal structure: cDNa sequence encoding alphabeta crystallin inserted into pET16b, expressed in Escherichia coli Bl21 [Homo sapiens]
Names used: human alphabeta crystallin [Homo sapiens]; mouse alphabeta crystallin [Mus musculus]

Hiromura, M.; Yano, M.; Mori, H.; Inoue, M.; Kido, H. Intrinsic ADP-ATP exchange activity is a novel function of the molecular chaperone, Hsp70 (1998), J. Biol. Chem., 273, 5435-5438.
Organisms: Bos taurus, Escherichia coli
Reaction and mechanism: ATP + H2O = ADP + phosphate (highly diverse group of enzymes that perform many functions that are similar to those of chaperonins. They comprise a number of heat-shock-cognate proteins. They are also active in clathrin uncoating and in the oligomerization of actin) [Escherichia coli, Bos taurus]
Natural substrates and products: ADP + ATP <=> ATP + ADP [Escherichia coli, Bos taurus]; ATP + H2O <=> ADP + phosphate [Escherichia coli, Bos taurus]
Substrates and products: CDP + H2O -> ? (Hsp70) [Bos taurus]; dCDP + H2O -> ? (Hsp70) [Bos taurus]; dGDP + H2O -> ? (Hsp70) [Bos taurus]; dTDP + H2O -> ? (Hsp70) [Bos taurus]; GDP + H2O -> ? (Hsp70) [Bos taurus]; UDP + H2O -> ? (Hsp70) [Bos taurus]
Metals and ions: Mg2+ (Hsp70 activity stimulated by) [Bos taurus]; Mn2+ (Hsp70 activity stimulated by) [Bos taurus]; Ni2+ (Hsp70 activity stimulated by) [Bos taurus]
Activators (+): DnaJ [Bos taurus]; DnaJ (interaction with DnaJ stimulates the hydrolysis of ATP by DnaK) [Escherichia coli]; GrpE [Escherichia coli]
KM: 0.31 mM for ADP [Bos taurus]; 4.3 mM for ATP [Bos taurus]
Localisation: cytoplasm [Bos taurus]; cytosol [Bos taurus]
Molecular weight: 70000 Da [Escherichia coli, Bos taurus]
pH optimum: 7 (without ADP) [Bos taurus]; 7.5-9 (stimulated ATPase in presence of 0.5 mM ADP) [Bos taurus]; 7.5-8.5 [Bos taurus]
Names used: Hsc70 [Bos taurus]

Panaretou, B.; Prodromou, C.; Roe, S.M.; O'Brien, R.; Ladbury, J.E.; Piper, P.W.; Pearl, L.H. ATP binding and hydrolysis are essential to the function of the Hsp90 molecular chaperone in vivo (1998), EMBO J., 17, 4829-4836.
Organisms: Escherichia coli, Saccharomyces cerevisiae, Saccharomyces cerevisiae PP30
Reaction and mechanism: ATP + H2O = ADP + phosphate (highly diverse group of enzymes that perform many functions that are similar to those of chaperonins. They comprise a number of heat-shock-cognate proteins. They are also active in clathrin uncoating and in the oligomerization of actin) [Escherichia coli, Saccharomyces cerevisiae]
Natural substrates and products: ATP + H2O -> ADP + phosphate [Escherichia coli, Saccharomyces cerevisiae, Saccharomyces cerevisiae PP30]
Inhibitors (-): geldanamycin (HtpG) [Escherichia coli]; geldanamycin (Hsp90) [Saccharomyces cerevisiae]
KM: 0.1 mM for ATP [Saccharomyces cerevisiae]
Crystal structure: Hsp90, isoform Hsp82 [Saccharomyces cerevisiae]; HtpG [Escherichia coli]
Purification: HtpG [Escherichia coli]
Names used: Hsp90 molecular chaperone [Saccharomyces cerevisiae]; HtpG [Escherichia coli]

McClellan, A.J.; Endres, J.B.; Vogel, J.P.; Palazzi, D.; Rose, M.D.; Brodsky, J.L. Specific molecular chaperone interactions and an ATP-dependent conformational change are required during posttranslational protein translocation into the yeast ER (1998), Mol. Biol., 9, 3533-3545.
Organisms: Bos taurus, Saccharomyces cerevisiae, Cricetulus griseus
Protein: chinese hamster [Cricetulus griseus]
Reaction and mechanism: ATP + H2O = ADP + phosphate (highly diverse group of enzymes that perform many functions that are similar to those of chaperonins. They comprise a number of heat-shock-cognate proteins. They are also active in clathrin uncoating and in the oligomerization of actin) [Cricetulus griseus, Saccharomyces cerevisiae, Bos taurus]
Natural substrates and products: ATP + H2O -> ADP + phosphate [Cricetulus griseus, Saccharomyces cerevisiae, Bos taurus]
KM: 0.00065 mM for ATP (mutant K117Q) [Saccharomyces cerevisiae]; 0.00072 mM for ATP (mutant G274D) [Saccharomyces cerevisiae]; 0.00091 mM for ATP (mutant G246D) [Saccharomyces cerevisiae]; 0.002 mM for ATP (mutant G247D) [Saccharomyces cerevisiae]; 0.008 mM for ATP (wild-type) [Saccharomyces cerevisiae]
Localisation: cytosol [Bos taurus]; cytosol (hsc70 Ssa1p) [Saccharomyces cerevisiae]; endoplasmic reticulum [Bos taurus]; endoplasmic reticulum (hsc70 BiP) [Saccharomyces cerevisiae]
Source tissue: brain [Bos taurus]
Purification: Ssa1p, BiP [Saccharomyces cerevisiae]
Names used: BiP [Cricetulus griseus, Bos taurus]; ER lumenal hsc70 BiP [Saccharomyces cerevisiae]; Hsc70 [Saccharomyces cerevisiae, Bos taurus]

Brodsky, J.L. Selectivity of the molecular chaperone-specific immunosuppressive agent 15-deoxyspergualin. Modulation of Hsc70 ATPase activity without compromising DnaJ chaperone interactions (1999), Biochem. Pharmacol., 57, 877-880.
Organisms: Bos taurus, Saccharomyces cerevisiae, Rattus norvegicus
Protein: rat [Rattus norvegicus]
Reaction and mechanism: ATP + H2O = ADP + phosphate (highly diverse group of enzymes that perform many functions that are similar to those of chaperonins. They comprise a number of heat-shock-cognate proteins. They are also active in clathrin uncoating and in the oligomerization of actin) [Rattus norvegicus, Saccharomyces cerevisiae, Bos taurus]
Natural substrates and products: ATP + H2O -> ADP + phosphate [Rattus norvegicus, Saccharomyces cerevisiae, Bos taurus]
Activators (+): 15-deoxyspergualin (stimulates the ATPase activity of mammalian and yeast cytosolic Hsc70 from 20 to 40%, no effect on HSC70 BiP and DnaJ-stimulated Hsc70 ATPase activity) [Saccharomyces cerevisiae, Bos taurus]; DnaJ [Rattus norvegicus, Saccharomyces cerevisiae, Bos taurus]
Localisation: cytosol [Saccharomyces cerevisiae, Bos taurus]; endoplasmic reticulum [Saccharomyces cerevisiae, Bos taurus]
Molecular weight: 70000 Da (gel filtration) [Bos taurus]
Application: medicine (development of a potent cytostatic anti-tumor and immunosuppressive agent, 15-deoxyspergualin, a synthetic analogue of the antibiotic spergualin, to prevent rejection in kidney transplant recipients) [Saccharomyces cerevisiae, Bos taurus]
Names used: eukaryotic Hsc70 ATPase [Saccharomyces cerevisiae, Bos taurus]

Chadli, A.; Ladjimi, M.M.; Baulieu, E.E.; Catelli, M.G. Heat-induced oligomerization of the molecular chaperone Hsp90 (1999), J. Biol. Chem., 274, 4133-4239.
Organisms: Escherichia coli, Neurospora crassa, Gallus sp.
Protein: chicken [Gallus sp.]
Reaction and mechanism: ATP + H2O = ADP + phosphate (highly diverse group of enzymes that perform many functions that are similar to those of chaperonins. They comprise a number of heat-shock-cognate proteins. They are also active in clathrin uncoating and in the oligomerization of actin) [Escherichia coli, Neurospora crassa, Gallus sp.]
Natural substrates and products: ATP + H2O -> ADP + phosphate [Escherichia coli, Neurospora crassa, Gallus sp.]
Metals and ions: Mo6+ [Gallus sp.]; V5+ [Gallus sp.]
Activators (+): Nonidet P-40 [Gallus sp.]
Inhibitors (-): geldanamycin [Escherichia coli]; geldanamycin (Hsp90) [Gallus sp.]
Localisation: cytosol [Gallus sp.]
Source tissue: embryo [Gallus sp.]
Subunits: dimer [Escherichia coli]; dimer (2 * 90000, SDS-PAGE) [Gallus sp.]; oligomer [Escherichia coli]; oligomer (critical temperature of 50°C defines transition from dimers to higher order oligomers) [Gallus sp.]
Molecular weight: 90000 Da (2 * 90000, SDS-PAGE) [Gallus sp.]; 184000 Da (native PAGE) [Gallus sp.]
Names used: Hsp90 molecular chaperone [Neurospora crassa, Gallus sp.]

Silberg, J.J.; Vickery, L.E. Kinetic characterization of the ATPase cycle of the molecular chaperone Hsc66 from Escherichia coli (2000), J. Biol. Chem., 275, 7779-7786.
Organisms: Escherichia coli
Reaction and mechanism: ATP + H2O = ADP + phosphate (highly diverse group of enzymes that perform many functions that are similar to those of chaperonins. They comprise a number of heat-shock-cognate proteins. They are also active in clathrin uncoating and in the oligomerization of actin)
Natural substrates and products: ADP + ATP <=> ATP + ADP (Hsc66); ATP + H2O -> ADP + phosphate (ATP hydrolysis catalyzed by Hsc66)
Substrates and products: ATP + H2O <=> ADP + phosphate (ATP hydrolysis catalyzed by Hsc66)
Activators (+): Hsc20 (cochaperone to Hsc66)
KM: 0.0127 mM for ATP (Hsc66)
Molecular weight: 66000 Da (Hsc66)
Purification: Hsc66
Names used: DnaK; Hsc66

Li, J.; Sha, B. Cloning, expression, purification and preliminary X-ray crystallographic studies of Escherichia coli Hsp100 ClpB nucleotide-binding domain 1 (NBD1) (2001), Acta Crystallogr. Sect. D, 57, 909-911.
Organisms: Escherichia coli
Natural substrates and products: ATP + H2O -> ADP + phosphate
Crystal structure: crystals of ClpB nucleotide-binding domain diffract to 1.8 A
Purification: recombinant ClpB
Names used: ClpB; Hsp100

Li, J.; Sha, B. Cloning, expression, purification and preliminary X-ray crystallographic studies of Escherichia coli Hsp100 nucleotide-binding domain 2 (NBD2) (2002), Acta Crystallogr. Sect. D, 58, 1030-1031.
Organisms: Escherichia coli
Natural substrates and products: ATP + H2O -> ADP + phosphate
Crystal structure: crystals of ClpB nucleotide-binding domain 2 diffract to 2.5 A
Names used: ClpB

Rowlands, M.G.; Newbatt, Y.M.; Prodromou, C.; Pearl, L.H.; Workman, P.; Aherne, W. High-throughput screening assay for inhibitors of heat-shock protein 90 ATPase activity (2004), Anal. Biochem., 327, 176-183.
Organisms: Saccharomyces cerevisiae
Natural substrates and products: ATP + H2O -> ADP + phosphate
Inhibitors (-): 17-allyl-amino-17-demethoxygeldanamycin (0.002 mM, 20% inhibition); geldanamycin (0.002 mM, 51% inhibition, 0.005 mM, 50% inhibition); 2 further inhibitors are found in a screen with 53440 compounds; radicicol (0.002 mM, 88% inhibition, 0.0005 mM, 50% inhibition)
KM: 0.51 mM for ATP (37°C, pH 7.4)
kcat: 0.0078 s-1 for ATP (37°C, pH 7.4)
Cloning: expression in Escherichia coli
Purification: recombinant Hsp90, metal affinity, gel filtration, ion-exchange chromatography
Names used: Hsp90

Sehorn, M.G.; Slepenkov, S.V.; Witt, S.N. Characterization of two partially unfolded intermediates of the molecular chaperone DnaK at low pH (2002), Biochemistry, 41, 8499-8507.
Organisms: Escherichia coli
Natural substrates and products: ATP + H2O -> ADP + phosphate
Activators (+): Asn-Asp-Leu-Leu-Leu-Thr-Gly (peptide NRLLLTG, 5fold and 2fold increase in ATPase activity at pH 7.0 and pH 9.0, respectively)
kcat: kcat for ATP approx. 0.0008, 0.0025 and 0.002 at pH 4.5, pH 7.0 and pH 9.0, respectively, in the presence of peptide NRLLLTG
pH range: 4.5-9 (no ATPase activity below pH 4.5)
Names used: DnaK

Buczynski, G.; Slepenkov, S.V.; Sehorn, M.G.; Witt, S.N. Characterization of a lidless form of the molecular chaperone DnaK: deletion of the lid increases peptide on- and off-rate constants (2001), J. Biol. Chem., 276, 27231-27236.
Organisms: Escherichia coli
Natural substrates and products: ATP + H2O -> ADP + phosphate
Activators (+): Asn-Asp-Leu-Leu-Leu-Thr-Gly (approx. 5fold activation of ATPase activity by NRLLLTG peptide)
Cloning: expression in Escherichia coli
Purification: recombinant DnaK
Names used: DnaK

Richter, K.; Reinstein, J.; Buchner, J. N-terminal residues regulate the catalytic efficiency of the Hsp90 ATPase cycle (2002), J. Biol. Chem., 277, 44905-44910.
Organisms: Saccharomyces cerevisiae
Natural substrates and products: ATP + H2O -> ADP + phosphate
Inhibitors (-): Sti1 (co-chaperone, almost complete non-competitive inhibition at a 6fold excess of Sti1 in the presence of 80 mM KCL)
Variants: N-terminal deletion mutant DELTA8-Hsp90 still has ATPase activity that is not inhibited by Sti1
Cloning: expression in Escherichia coli
Purification: recombinant Hsp90
Names used: Hsp90

Lotz, G.P.; Lin, H.; Harst, A.; Obermann, W.M. Aha1 binds to the middle domain of Hsp90, contributes to client protein activation, and stimulates the ATPase activity of the molecular chaperone (2003), J. Biol. Chem., 278, 17228-17235.
Organisms: Saccharomyces cerevisiae
Natural substrates and products: ATP + H2O -> ADP + phosphate
Activators (+): activator of Hsp90 ATPase (Aha1, 5fold activation of intrinsic ATPase activity)
Localisation: cytosol
Variants: E381K (no loss of ATPase activity at the non permissive temperature of 37°C)
Temperature range: 25-37 °C (2fold increase of ATPase activity at 37°C)
Cloning: expression in Escherichia coli
Purification: recombinant yHsp90
Names used: yHsp90

Song, C.; Wang, Q.; Li, C.C. ATPase activity of p97-valosin-containing protein (VCP). D2 mediates the major enzyme activity, and D1 contributes to the heat-induced activity (2003), J. Biol. Chem., 278, 3648-3655.
Organisms: Homo sapiens
Natural substrates and products: ATP + H2O -> ADP + phosphate
Metals and ions: Mg2+ (required for activity, maximal activity at 20 mM, inhibition above); Mn2+ (approx. 15% of activity with Mg2+ at 20 mM)
Inhibitors (-): Mg2+ (above 20 mM, approx. 50% inhibition at 100 mM); N-ethylmaleimide (5 mM, approx. 85% inhibition); NaCl (approx. 50% inhibition at 100 mM, approx. 90% inhibition at 600 mM)
KM: 0.33 mM for ATP (37°C, pH 8.0, in the presence of 20 mM Mg2+, Hill coefficient of 1.2)
Variants: mutations in ATPase domain D2 significantly lowers enzyme activity
Temperature optimum: 50-55 °C
Temperature range: 25-70 °C (approx. 64% of maximal activity at 40°C, approx. 50% of maximal activity at 65°C)
Purification: recombinant p97-VCP
Names used: p97-valosin-containing protein; p97-VCP